Class: transporter

Ligands:
1. Approved drug: erlotinib (inhibitor, inhibition; pKi 6.3; human; PMID 22541068)
2. Approved drug: gemfibrozil (inhibitor, inhibition, non-selective; human)
3. Approved drug: glibenclamide (inhibitor, inhibition, non-selective; human)
4. Approved drug: rifamycin SV (inhibitor, inhibition, non-selective; human)
5. Approved drug: sildenafil (inhibitor, inhibition, non-selective; human; PMID 17496208)
6. verlukast (inhibitor, inhibition; pKi 5.6; human; PMID 22541068)
7. [3H]BSP (non-selective; human)
8. [3H]estrone-3-sulphate (non-selective; human)

Target: OATP2B1
Family: SLCO family of organic anion transporting polypeptides
Genes: human SLCO2B1; mouse Slco2b1